Biosynthetic pathway of jasmonates
Jasmonates: Multifunctional Roles in Stress Tolerance. Parvaiz Ahmad, et al. Front Plant Sci. 2016;7:813. PMC4908892, F1
